Pathway figure: Pharmacokinetics, Bioavailability, Excretion and Metabolism Studies of Akebia Saponin D in Rats: Causes of the Ultra-Low Oral Bioavailability and Metabolic Pathway
Paper: Pharmacokinetics, Bioavailability, Excretion and Metabolism Studies of Akebia Saponin D in Rats: Causes of the Ultra-Low Oral Bioavailability and Metabolic Pathway. Pengfei Li, et al. Front Pharmacol. 2021;12:621003. PMC8082176, F7
Candidate Mus musculus genes, from OCR of the figure and alias matching: oh, Dap, Exa, mc

Caption: Proposed metabolic pathways of ASD in rat urine, feces and bile.
